MNXR148545: GDP-L-fucose:beta-D-galactosyl-R 2-fucosyltransferase

Reaction: GDP + alpha-L-Fucosyl-(1->2)-D-galactosyl-R = GDP-L-fucose + beta-D-Galactosyl-R
Not balanced or not checked.

The same reaction in each source database:
- ModelSEED rxn11591 (GDP-L-fucose:beta-D-galactosyl-R 2-fucosyltransferase): GDP-L-fucose + beta-D-Galactosyl-R = GDP + alpha-L-Fucosyl-(1->2)-D-galactosyl-R
